S-nitrosocysteine
Rattus norvegicus, Comparative Toxicogenomics Database, MeSH C021315

Interactions in context:
- Dithiothreitol inhibits the reaction [[S-nitrosocysteine results in increased abundance of Nitric Oxide] which results in increased activity of MGST1 protein] (PMID 16386761)
- [S-nitrosocysteine results in increased abundance of Nitric Oxide] which results in increased activity of MGST1 protein (PMID 16386761)
